Trim11 (tripartite motif-containing 11)
Mus musculus, UbiBrowser, known E3 ligase substrates

E3 family: RING

Substrates (2):
- Med15 (mediator complex subunit 15): PMID 22199232
- Pax6 (paired box 6): PMID 22199232
